P38 MAP kinase signaling pathway
Functions of p38 MAP Kinases in the Central Nervous System. Prita R. Asih, et al. Front Mol Neurosci. 2020;13:570586. PMC7509416, F1

The p38 MAP kinase signaling pathway. (A) Dendrogram of the four mammalian p38 MAP kinases p38α, p38β, p38γ, and p38δ. Kinase domain and unique PDZ interaction motif in p38γ are highlighted. (B) Structure of p38α showing N- and C-lobes of the kinase domain with the active site in between. ATP binding site, activation loop and TGY dual phosphorylation are highlighted. The active site is covered by the activation loop, which undergoes dual phosphorylation resulting in conformation change, access of substrates to the active site and full kinase activation. Structure was reproduced from PDB 3HVC using Pymol. (C) Mammalian p38 kinases comprise of 4 proline-directed serine/threonine kinases - p38α, p38β, p38γ, and p38δ – encoded in 4 individual genes. p38 MAP kinases are activated by a plethora of extrinsic (extracellular) or intrinsic (intracellular) factors. The classic activation of p38 follows a three-tiered mechanism. Stimuli of p38 activation are cellular stressors such as oxidative stress, inflammatory stimuli/cytokines, UV radiation, and osmotic pressure at cell membranes. Upstream stimuli activate a MAP kinase kinase kinase (MAPKKK) such as ASK1, TAK1, MLK or TAO kinases, which in turn phosphorylate and activate a MAPKK, such as MKK3, MKK4 or MKK6, which in turn phosphorylates p38 kinases on Threonine and Tyrosine residues in the activation loop. Dual phosphorylation of p38 can be detected by phospho-specific antibodies as a marker of activated p38. Dual-phosphorylated p38 is fully active and targets downstream phosphorylation substrates to alter their structure, activity, function, localization or interaction with other biomolecules. An alternative activation mechanism of p38α downstream of TAK1 involves direct interaction with TAB2 followed by auto-phosphorylation of p38α. Classic downstream targets of p38 kinases include transcription factors (e.g., ATF-1/2 and MEF2), chaperones (e.g., HSP27), cytoskeletal regulators (stathmin, tau), and other signaling factors (e.g., MAPKAP kinase 2/3, MSK1/2, MNK1/2, DLG4, and GSK3β). Feedback inhibition of p38 kinases occurs through dephosphorylation by MAP kinase phosphatases (e.g., MKP1), limiting activity of upstream kinases, or transcriptional feedback.

Automatic matches of the figure's words to Homo sapiens gene names (unchecked): TAB2, ATF1, DLG4, GSK3B
